GIGYF2 (Homo sapiens): relations recorded in PhosphoSitePlus

GIGYF2 has its phosphorylation controlled by CDK1 [PMID 16964243, 17494752, 18212344, 18220336, 18234856, 18669648 and 42 more]; CDK2 [PMID 16964243, 17494752, 18212344, 18220336, 18234856, 18669648 and 45 more].